Relations of Homo sapiens DEFB110 in Comparative Toxicogenomics Database, through Pathway Commons

DEFB110 is affected by coumarin [PMID 35688186].